# Nalfurafine hydrochloride (JAN/USAN)
KEGG drug D06405
Also called: Remitch (TN)

Properties
- Formula: C28H32N2O5. HCl
- Exact mass: 512.2078
- Mol weight: 513.02

Efficacy
- Antipruritic, kappa-Opioid receptor agonist

Targets
- OPRK1

Pathways of the targets
- Neuroactive ligand-receptor interaction (hsa04080)

Metabolism
- Enzyme: CYP3A4

Class
- Neuropsychiatric agent
- DG01564  Opioid receptor agonist
- DG01562  kappa-Opioid receptor agonist
- Metabolizing enzyme substrate
- DG01633  CYP3A/CYP3A4 substrate
- DG02913  CYP3A4 substrate

Classification
- Anatomical Therapeutic Chemical (ATC) classification > V VARIOUS > V03 ALL OTHER THERAPEUTIC PRODUCTS > V03A ALL OTHER THERAPEUTIC PRODUCTS > V03AX Other therapeutic products > V03AX02 Nalfurafine
- Therapeutic category of drugs in Japan > 1  Agents affecting nervous system and sensory organs > 11  Agents affecting central nervous system > 119  Miscellaneous > 1190  Miscellaneous
- Drug groups > Neuropsychiatric agent > DG01564  Opioid receptor agonist > DG01562  kappa-Opioid receptor agonist
- Drug groups > Metabolizing enzyme substrate > DG01633  CYP3A/CYP3A4 substrate > DG02913  CYP3A4 substrate
- Target-based classification of drugs > G Protein-coupled receptors > Rhodopsin family > Opioid > OPRK1
- New drug approvals in Japan [br08318.html] > Drugs with new active ingredients
- New drug approvals in the USA, Europe and Japan [br08328.html] > Approval dates by FDA, EMA and PMDA
- Drug metabolizing enzymes and transporters [br08309.html] > Drug metabolizing enzymes

Comment
- Therapeutic category: 1190
- ATC code: V03AX02
- Product: D06405<JP>

Cross-references
- CAS: 152658-17-8
- PubChem: 47208062
- LigandBox: D06405
